chlorite O2-lyase
EC 1.13.11.49
Class: Oxidoreductases > Acting on single donors with incorporation of molecular oxygen (oxygenases) > With incorporation of two atoms of oxygen
Systematic name: chloride:oxygen oxidoreductase

[Reaction]
- chloride + O2 = chlorite

[Reactions in KEGG]
- Cl- + Oxygen <=> Chlorous acid (R05721)

[Substrates]
- chloride; O2

[Products]
- chlorite

[Comment]
- Reaction occurs in the reverse direction in chlorate- and perchlorate-reducing bacteria. There is no activity when chlorite is replaced by hydrogen peroxide, perchlorate, chlorate or nitrite. The term 'chlorite dismutase' is misleading as the reaction does not involve dismutation/disproportionation. Contains iron and protoheme IX.

[Orthologs]
- chlorite dismutase (cld, K09162)

[History]
- EC 1.13.11.49 created 2001

[References]
- van Ginkel CG et al. Purification and characterization of chlorite dismutase: a novel oxygen-generating enzyme. Arch Microbiol 166:321-6 (1996) PMID:8929278
- Stenklo K et al. Chlorite dismutase from Ideonella dechloratans. J Biol Inorg Chem 6:601-7 (2001) PMID:11472023
